A mathematical model

296. R296: S2YpPpHmABmm <=> S2YpPpHAmBmm
   rate = k1_296 * S2YpPpHmABmm - k2_296 * S2YpPpHAmBmm
   with k1_296 = 2.3e+09, k2_296 = 0
297. R297: iS2YpPpHmABmm <=> iS2YpPpHAmBmm
   rate = k1_297 * iS2YpPpHmABmm - k2_297 * iS2YpPpHAmBmm
   with k1_297 = 2.3e+09, k2_297 = 0
298. R298: S3YPpHmABmm <=> S3YPpHAmBmm
   rate = k1_298 * S3YPpHmABmm - k2_298 * S3YPpHAmBmm
   with k1_298 = 2.3e+09, k2_298 = 0
299. R299: S3YpPpHmABmm <=> S3YpPpHAmBmm
   rate = k1_299 * S3YpPpHmABmm - k2_299 * S3YpPpHAmBmm
   with k1_299 = 2.3e+09, k2_299 = 0
300. R300: iS3YpPpHmABmm <=> iS3YpPpHAmBmm
   rate = k1_300 * iS3YpPpHmABmm - k2_300 * iS3YpPpHAmBmm
   with k1_300 = 2.3e+09, k2_300 = 0
301. R301: S0YPHmABmm <=> S0YPHAmBmm
   rate = k1_301 * S0YPHmABmm - k2_301 * S0YPHAmBmm
   with k1_301 = 2.3e+09, k2_301 = 0
302. R302: S0YpPHmABmm <=> S0YpPHAmBmm
   rate = k1_302 * S0YpPHmABmm - k2_302 * S0YpPHAmBmm
   with k1_302 = 2.3e+09, k2_302 = 0
303. R303: iS0YpPHmABmm <=> iS0YpPHAmBmm
   rate = k1_303 * iS0YpPHmABmm - k2_303 * iS0YpPHAmBmm
   with k1_303 = 2.3e+09, k2_303 = 0
304. R304: S1YPHmABmm <=> S1YPHAmBmm
   rate = k1_304 * S1YPHmABmm - k2_304 * S1YPHAmBmm
   with k1_304 = 2.3e+09, k2_304 = 0
305. R305: S1YpPHmABmm <=> S1YpPHAmBmm
   rate = k1_305 * S1YpPHmABmm - k2_305 * S1YpPHAmBmm
   with k1_305 = 2.3e+09, k2_305 = 0
306. R306: iS1YpPHmABmm <=> iS1YpPHAmBmm
   rate = k1_306 * iS1YpPHmABmm - k2_306 * iS1YpPHAmBmm
   with k1_306 = 2.3e+09, k2_306 = 0
307. R307: S2YPHmABmm <=> S2YPHAmBmm
   rate = k1_307 * S2YPHmABmm - k2_307 * S2YPHAmBmm
   with k1_307 = 2.3e+09, k2_307 = 0
308. R308: S2YpPHmABmm <=> S2YpPHAmBmm
   rate = k1_308 * S2YpPHmABmm - k2_308 * S2YpPHAmBmm
   with k1_308 = 2.3e+09, k2_308 = 0
309. R309: iS2YpPHmABmm <=> iS2YpPHAmBmm
   rate = k1_309 * iS2YpPHmABmm - k2_309 * iS2YpPHAmBmm
   with k1_309 = 2.3e+09, k2_309 = 0
310. R310: S3YPHmABmm <=> S3YPHAmBmm
   rate = k1_310 * S3YPHmABmm - k2_310 * S3YPHAmBmm
   with k1_310 = 2.3e+09, k2_310 = 0
311. R311: S3YpPHmABmm <=> S3YpPHAmBmm
   rate = k1_311 * S3YpPHmABmm - k2_311 * S3YpPHAmBmm
   with k1_311 = 2.3e+09, k2_311 = 0
312. R312: iS3YpPHmABmm <=> iS3YpPHAmBmm
   rate = k1_312 * iS3YpPHmABmm - k2_312 * iS3YpPHAmBmm
   with k1_312 = 2.3e+09, k2_312 = 0
313. R313: S0YPeHmABmm <=> S0YPeHAmBmm
   rate = k1_313 * S0YPeHmABmm - k2_313 * S0YPeHAmBmm
   with k1_313 = 2.3e+09, k2_313 = 0
314. R314: S0YpPeHmABmm <=> S0YpPeHAmBmm
   rate = k1_314 * S0YpPeHmABmm - k2_314 * S0YpPeHAmBmm
   with k1_314 = 2.3e+09, k2_314 = 0
315. R315: iS0YpPeHmABmm <=> iS0YpPeHAmBmm
   rate = k1_315 * iS0YpPeHmABmm - k2_315 * iS0YpPeHAmBmm
   with k1_315 = 2.3e+09, k2_315 = 0
316. R316: S1YPeHmABmm <=> S1YPeHAmBmm
   rate = k1_316 * S1YPeHmABmm - k2_316 * S1YPeHAmBmm
   with k1_316 = 2.3e+09, k2_316 = 0
317. R317: S1YpPeHmABmm <=> S1YpPeHAmBmm
   rate = k1_317 * S1YpPeHmABmm - k2_317 * S1YpPeHAmBmm
   with k1_317 = 2.3e+09, k2_317 = 0
318. R318: iS1YpPeHmABmm <=> iS1YpPeHAmBmm
   rate = k1_318 * iS1YpPeHmABmm - k2_318 * iS1YpPeHAmBmm
   with k1_318 = 2.3e+09, k2_318 = 0
319. R319: S2YPeHmABmm <=> S2YPeHAmBmm
   rate = k1_319 * S2YPeHmABmm - k2_319 * S2YPeHAmBmm
   with k1_319 = 2.3e+09, k2_319 = 0
320. R320: S2YpPeHmABmm <=> S2YpPeHAmBmm
   rate = k1_320 * S2YpPeHmABmm - k2_320 * S2YpPeHAmBmm
   with k1_320 = 2.3e+09, k2_320 = 0
321. R321: iS2YpPeHmABmm <=> iS2YpPeHAmBmm
   rate = k1_321 * iS2YpPeHmABmm - k2_321 * iS2YpPeHAmBmm
   with k1_321 = 2.3e+09, k2_321 = 0
322. R322: S3YPeHmABmm <=> S3YPeHAmBmm
   rate = k1_322 * S3YPeHmABmm - k2_322 * S3YPeHAmBmm
   with k1_322 = 2.3e+09, k2_322 = 0
323. R323: S3YpPeHmABmm <=> S3YpPeHAmBmm
   rate = k1_323 * S3YpPeHmABmm - k2_323 * S3YpPeHAmBmm
   with k1_323 = 2.3e+09, k2_323 = 0
324. R324: iS3YpPeHmABmm <=> iS3YpPeHAmBmm
   rate = k1_324 * iS3YpPeHmABmm - k2_324 * iS3YpPeHAmBmm
   with k1_324 = 2.3e+09, k2_324 = 0
325. R325: S0YPpHmAmB <=> S0YPHAmB
   rate = k1_325 * S0YPpHmAmB - k2_325 * S0YPHAmB
   with k1_325 = 1e+09, k2_325 = 0
326. R326: S0YpPpHmAmB <=> S0YpPHAmB
   rate = k1_326 * S0YpPpHmAmB - k2_326 * S0YpPHAmB
   with k1_326 = 1e+09, k2_326 = 0
327. R327: iS0YpPpHmAmB <=> iS0YpPHAmB
   rate = k1_327 * iS0YpPpHmAmB - k2_327 * iS0YpPHAmB
   with k1_327 = 1e+09, k2_327 = 0
328. R328: S1YPpHmAmB <=> S1YPHAmB
   rate = k1_328 * S1YPpHmAmB - k2_328 * S1YPHAmB
   with k1_328 = 1e+09, k2_328 = 0
329. R329: S1YpPpHmAmB <=> S1YpPHAmB
   rate = k1_329 * S1YpPpHmAmB - k2_329 * S1YpPHAmB
   with k1_329 = 1e+09, k2_329 = 0
330. R330: iS1YpPpHmAmB <=> iS1YpPHAmB
   rate = k1_330 * iS1YpPpHmAmB - k2_330 * iS1YpPHAmB
   with k1_330 = 1e+09, k2_330 = 0
331. R331: S2YPpHmAmB <=> S2YPHAmB
   rate = k1_331 * S2YPpHmAmB - k2_331 * S2YPHAmB
   with k1_331 = 1e+09, k2_331 = 0
332. R332: S2YpPpHmAmB <=> S2YpPHAmB
   rate = k1_332 * S2YpPpHmAmB - k2_332 * S2YpPHAmB
   with k1_332 = 1e+09, k2_332 = 0
333. R333: iS2YpPpHmAmB <=> iS2YpPHAmB
   rate = k1_333 * iS2YpPpHmAmB - k2_333 * iS2YpPHAmB
   with k1_333 = 1e+09, k2_333 = 0
334. R334: S3YPpHmAmB <=> S3YPHAmB
   rate = k1_334 * S3YPpHmAmB - k2_334 * S3YPHAmB
   with k1_334 = 1e+09, k2_334 = 0
335. R335: S3YpPpHmAmB <=> S3YpPHAmB
   rate = k1_335 * S3YpPpHmAmB - k2_335 * S3YpPHAmB
   with k1_335 = 1e+09, k2_335 = 0
336. R336: iS3YpPpHmAmB <=> iS3YpPHAmB
   rate = k1_336 * iS3YpPpHmAmB - k2_336 * iS3YpPHAmB
   with k1_336 = 1e+09, k2_336 = 0
337. R337: S0YPpHmAmBm <=> S0YPHAmBm
   rate = k1_337 * S0YPpHmAmBm - k2_337 * S0YPHAmBm
   with k1_337 = 1e+09, k2_337 = 0
338. R338: S0YpPpHmAmBm <=> S0YpPHAmBm
   rate = k1_338 * S0YpPpHmAmBm - k2_338 * S0YpPHAmBm
   with k1_338 = 1e+09, k2_338 = 0
339. R339: iS0YpPpHmAmBm <=> iS0YpPHAmBm
   rate = k1_339 * iS0YpPpHmAmBm - k2_339 * iS0YpPHAmBm
   with k1_339 = 1e+09, k2_339 = 0
340. R340: S1YPpHmAmBm <=> S1YPHAmBm
   rate = k1_340 * S1YPpHmAmBm - k2_340 * S1YPHAmBm
   with k1_340 = 1e+09, k2_340 = 0
341. R341: S1YpPpHmAmBm <=> S1YpPHAmBm
   rate = k1_341 * S1YpPpHmAmBm - k2_341 * S1YpPHAmBm
   with k1_341 = 1e+09, k2_341 = 0
342. R342: iS1YpPpHmAmBm <=> iS1YpPHAmBm
   rate = k1_342 * iS1YpPpHmAmBm - k2_342 * iS1YpPHAmBm
   with k1_342 = 1e+09, k2_342 = 0
343. R343: S2YPpHmAmBm <=> S2YPHAmBm
   rate = k1_343 * S2YPpHmAmBm - k2_343 * S2YPHAmBm
   with k1_343 = 1e+09, k2_343 = 0
344. R344: S2YpPpHmAmBm <=> S2YpPHAmBm
   rate = k1_344 * S2YpPpHmAmBm - k2_344 * S2YpPHAmBm
   with k1_344 = 1e+09, k2_344 = 0
345. R345: iS2YpPpHmAmBm <=> iS2YpPHAmBm
   rate = k1_345 * iS2YpPpHmAmBm - k2_345 * iS2YpPHAmBm
   with k1_345 = 1e+09, k2_345 = 0
346. R346: S3YPpHmAmBm <=> S3YPHAmBm
   rate = k1_346 * S3YPpHmAmBm - k2_346 * S3YPHAmBm
   with k1_346 = 1e+09, k2_346 = 0
347. R347: S3YpPpHmAmBm <=> S3YpPHAmBm
   rate = k1_347 * S3YpPpHmAmBm - k2_347 * S3YpPHAmBm
   with k1_347 = 1e+09, k2_347 = 0
348. R348: iS3YpPpHmAmBm <=> iS3YpPHAmBm
   rate = k1_348 * iS3YpPpHmAmBm - k2_348 * iS3YpPHAmBm
   with k1_348 = 1e+09, k2_348 = 0
349. R349: S0YPpHmAmBmm <=> S0YPHAmBmm
   rate = k1_349 * S0YPpHmAmBmm - k2_349 * S0YPHAmBmm
   with k1_349 = 1e+09, k2_349 = 0
350. R350: S0YpPpHmAmBmm <=> S0YpPHAmBmm
   rate = k1_350 * S0YpPpHmAmBmm - k2_350 * S0YpPHAmBmm
   with k1_350 = 1e+09, k2_350 = 0
351. R351: iS0YpPpHmAmBmm <=> iS0YpPHAmBmm
   rate = k1_351 * iS0YpPpHmAmBmm - k2_351 * iS0YpPHAmBmm
   with k1_351 = 1e+09, k2_351 = 0
352. R352: S1YPpHmAmBmm <=> S1YPHAmBmm
   rate = k1_352 * S1YPpHmAmBmm - k2_352 * S1YPHAmBmm
   with k1_352 = 1e+09, k2_352 = 0
353. R353: S1YpPpHmAmBmm <=> S1YpPHAmBmm
   rate = k1_353 * S1YpPpHmAmBmm - k2_353 * S1YpPHAmBmm
   with k1_353 = 1e+09, k2_353 = 0
354. R354: iS1YpPpHmAmBmm <=> iS1YpPHAmBmm
   rate = k1_354 * iS1YpPpHmAmBmm - k2_354 * iS1YpPHAmBmm
   with k1_354 = 1e+09, k2_354 = 0
355. R355: S2YPpHmAmBmm <=> S2YPHAmBmm
   rate = k1_355 * S2YPpHmAmBmm - k2_355 * S2YPHAmBmm
   with k1_355 = 1e+09, k2_355 = 0
356. R356: S2YpPpHmAmBmm <=> S2YpPHAmBmm
   rate = k1_356 * S2YpPpHmAmBmm - k2_356 * S2YpPHAmBmm
   with k1_356 = 1e+09, k2_356 = 0
357. R357: iS2YpPpHmAmBmm <=> iS2YpPHAmBmm
   rate = k1_357 * iS2YpPpHmAmBmm - k2_357 * iS2YpPHAmBmm
   with k1_357 = 1e+09, k2_357 = 0
358. R358: S3YPpHmAmBmm <=> S3YPHAmBmm
   rate = k1_358 * S3YPpHmAmBmm - k2_358 * S3YPHAmBmm
   with k1_358 = 1e+09, k2_358 = 0
359. R359: S3YpPpHmAmBmm <=> S3YpPHAmBmm
   rate = k1_359 * S3YpPpHmAmBmm - k2_359 * S3YpPHAmBmm
   with k1_359 = 1e+09, k2_359 = 0
360. R360: iS3YpPpHmAmBmm <=> iS3YpPHAmBmm
   rate = k1_360 * iS3YpPpHmAmBmm - k2_360 * iS3YpPHAmBmm
   with k1_360 = 1e+09, k2_360 = 0
361. R361: S0YPpHAmB => S0YPeHAB
   rate = k_361 * S0YPpHAmB
   with k_361 = 1250
362. R362: S0YpPpHAmB => S0YpPeHAB
   rate = k_362 * S0YpPpHAmB
   with k_362 = 1250
363. R363: iS0YpPpHAmB => iS0YpPeHAB
   rate = k_363 * iS0YpPpHAmB
   with k_363 = 1250
364. R364: S1YPpHAmB => S1YPeHAB
   rate = k_364 * S1YPpHAmB
   with k_364 = 1250
365. R365: S1YpPpHAmB => S1YpPeHAB
   rate = k_365 * S1YpPpHAmB
   with k_365 = 1250
366. R366: iS1YpPpHAmB => iS1YpPeHAB
   rate = k_366 * iS1YpPpHAmB
   with k_366 = 1250
367. R367: S2YPpHAmB => S2YPeHAB
   rate = k_367 * S2YPpHAmB
   with k_367 = 1250
368. R368: S2YpPpHAmB => S2YpPeHAB
   rate = k_368 * S2YpPpHAmB
   with k_368 = 1250
369. R369: iS2YpPpHAmB => iS2YpPeHAB
   rate = k_369 * iS2YpPpHAmB
   with k_369 = 1250
370. R370: S3YPpHAmB => S3YPeHAB
   rate = k_370 * S3YPpHAmB
   with k_370 = 1250
371. R371: S3YpPpHAmB => S3YpPeHAB
   rate = k_371 * S3YpPpHAmB
   with k_371 = 1250
372. R372: iS3YpPpHAmB => iS3YpPeHAB
   rate = k_372 * iS3YpPpHAmB
   with k_372 = 1250
373. R373: S0YPpHAmBm => S0YPeHABm
   rate = k_373 * S0YPpHAmBm
   with k_373 = 1250
374. R374: S0YpPpHAmBm => S0YpPeHABm
   rate = k_374 * S0YpPpHAmBm
   with k_374 = 1250
375. R375: iS0YpPpHAmBm => iS0YpPeHABm
   rate = k_375 * iS0YpPpHAmBm
   with k_375 = 1250
376. R376: S1YPpHAmBm => S1YPeHABm
   rate = k_376 * S1YPpHAmBm
   with k_376 = 1250
377. R377: S1YpPpHAmBm => S1YpPeHABm
   rate = k_377 * S1YpPpHAmBm
   with k_377 = 1250
378. R378: iS1YpPpHAmBm => iS1YpPeHABm
   rate = k_378 * iS1YpPpHAmBm
   with k_378 = 1250
379. R379: S2YPpHAmBm => S2YPeHABm
   rate = k_379 * S2YPpHAmBm
   with k_379 = 1250
380. R380: S2YpPpHAmBm => S2YpPeHABm
   rate = k_380 * S2YpPpHAmBm
   with k_380 = 1250
381. R381: iS2YpPpHAmBm => iS2YpPeHABm
   rate = k_381 * iS2YpPpHAmBm
   with k_381 = 1250
382. R382: S3YPpHAmBm => S3YPeHABm
   rate = k_382 * S3YPpHAmBm
   with k_382 = 1250
383. R383: S3YpPpHAmBm => S3YpPeHABm
   rate = k_383 * S3YpPpHAmBm
   with k_383 = 1250
384. R384: iS3YpPpHAmBm => iS3YpPeHABm
   rate = k_384 * iS3YpPpHAmBm
   with k_384 = 1250
385. R385: S0YPpHAmBmm => S0YPeHABmm
   rate = k_385 * S0YPpHAmBmm
   with k_385 = 1250
386. R386: S0YpPpHAmBmm => S0YpPeHABmm
   rate = k_386 * S0YpPpHAmBmm
   with k_386 = 1250
387. R387: iS0YpPpHAmBmm => iS0YpPeHABmm
   rate = k_387 * iS0YpPpHAmBmm
   with k_387 = 1250
388. R388: S1YPpHAmBmm => S1YPeHABmm
   rate = k_388 * S1YPpHAmBmm
   with k_388 = 1250
389. R389: S1YpPpHAmBmm => S1YpPeHABmm
   rate = k_389 * S1YpPpHAmBmm
   with k_389 = 1250
390. R390: iS1YpPpHAmBmm => iS1YpPeHABmm
   rate = k_390 * iS1YpPpHAmBmm
   with k_390 = 1250
391. R391: S2YPpHAmBmm => S2YPeHABmm
   rate = k_391 * S2YPpHAmBmm
   with k_391 = 1250
392. R392: S2YpPpHAmBmm => S2YpPeHABmm
   rate = k_392 * S2YpPpHAmBmm
   with k_392 = 1250
393. R393: iS2YpPpHAmBmm => iS2YpPeHABmm
   rate = k_393 * iS2YpPpHAmBmm
   with k_393 = 1250
394. R394: S3YPpHAmBmm => S3YPeHABmm
   rate = k_394 * S3YPpHAmBmm
   with k_394 = 1250
395. R395: S3YpPpHAmBmm => S3YpPeHABmm
   rate = k_395 * S3YpPpHAmBmm
   with k_395 = 1250
396. R396: iS3YpPpHAmBmm => iS3YpPeHABmm
   rate = k_396 * iS3YpPpHAmBmm
   with k_396 = 1250
397. R397: S2YPHAmB => S1YPeHAB
   rate = k_397 * S2YPHAmB
   with k_397 = 0.66
398. R398: S2YPHAmBm => S1YPeHABm
   rate = k_398 * S2YPHAmBm
   with k_398 = 0.66
399. R399: S2YPHAmBmm => S1YPeHABmm
   rate = k_399 * S2YPHAmBmm
   with k_399 = 0.66
400. R400: S0YPpHAmB <=> S0YPpHABm
   rate = k1_400 * S0YPpHAmB - k2_400 * S0YPpHABm
   with k1_400 = 10500, k2_400 = 787
401. R401: S0YpPpHAmB <=> S0YpPpHABm
   rate = k1_401 * S0YpPpHAmB - k2_401 * S0YpPpHABm
   with k1_401 = 10500, k2_401 = 787
402. R402: iS0YpPpHAmB <=> iS0YpPpHABm
   rate = k1_402 * iS0YpPpHAmB - k2_402 * iS0YpPpHABm
   with k1_402 = 10500, k2_402 = 787
403. R403: S1YPpHAmB <=> S1YPpHABm
   rate = k1_403 * S1YPpHAmB - k2_403 * S1YPpHABm
   with k1_403 = 10500, k2_403 = 787
404. R404: S1YpPpHAmB <=> S1YpPpHABm
   rate = k1_404 * S1YpPpHAmB - k2_404 * S1YpPpHABm
   with k1_404 = 10500, k2_404 = 787
405. R405: iS1YpPpHAmB <=> iS1YpPpHABm
   rate = k1_405 * iS1YpPpHAmB - k2_405 * iS1YpPpHABm
   with k1_405 = 10500, k2_405 = 787
406. R406: S2YPpHAmB <=> S2YPpHABm
   rate = k1_406 * S2YPpHAmB - k2_406 * S2YPpHABm
   with k1_406 = 10500, k2_406 = 787
407. R407: S2YpPpHAmB <=> S2YpPpHABm
   rate = k1_407 * S2YpPpHAmB - k2_407 * S2YpPpHABm
   with k1_407 = 10500, k2_407 = 787
408. R408: iS2YpPpHAmB <=> iS2YpPpHABm
   rate = k1_408 * iS2YpPpHAmB - k2_408 * iS2YpPpHABm
   with k1_408 = 10500, k2_408 = 787
409. R409: S3YPpHAmB <=> S3YPpHABm
   rate = k1_409 * S3YPpHAmB - k2_409 * S3YPpHABm
   with k1_409 = 10500, k2_409 = 787
410. R410: S3YpPpHAmB <=> S3YpPpHABm
   rate = k1_410 * S3YpPpHAmB - k2_410 * S3YpPpHABm
   with k1_410 = 10500, k2_410 = 787
411. R411: iS3YpPpHAmB <=> iS3YpPpHABm
   rate = k1_411 * iS3YpPpHAmB - k2_411 * iS3YpPpHABm
   with k1_411 = 10500, k2_411 = 787
412. R412: S0YPHAmB <=> S0YPHABm
   rate = k1_412 * S0YPHAmB - k2_412 * S0YPHABm
   with k1_412 = 10500, k2_412 = 787
413. R413: S0YpPHAmB <=> S0YpPHABm
   rate = k1_413 * S0YpPHAmB - k2_413 * S0YpPHABm
   with k1_413 = 10500, k2_413 = 787
414. R414: iS0YpPHAmB <=> iS0YpPHABm
   rate = k1_414 * iS0YpPHAmB - k2_414 * iS0YpPHABm
   with k1_414 = 10500, k2_414 = 787
415. R415: S1YPHAmB <=> S1YPHABm
   rate = k1_415 * S1YPHAmB - k2_415 * S1YPHABm
   with k1_415 = 10500, k2_415 = 787
416. R416: S1YpPHAmB <=> S1YpPHABm
   rate = k1_416 * S1YpPHAmB - k2_416 * S1YpPHABm
   with k1_416 = 10500, k2_416 = 787
417. R417: iS1YpPHAmB <=> iS1YpPHABm
   rate = k1_417 * iS1YpPHAmB - k2_417 * iS1YpPHABm
   with k1_417 = 10500, k2_417 = 787
418. R418: S2YPHAmB <=> S2YPHABm
   rate = k1_418 * S2YPHAmB - k2_418 * S2YPHABm
   with k1_418 = 10500, k2_418 = 787
419. R419: S2YpPHAmB <=> S2YpPHABm
   rate = k1_419 * S2YpPHAmB - k2_419 * S2YpPHABm
   with k1_419 = 10500, k2_419 = 787
420. R420: iS2YpPHAmB <=> iS2YpPHABm
   rate = k1_420 * iS2YpPHAmB - k2_420 * iS2YpPHABm
   with k1_420 = 10500, k2_420 = 787
421. R421: S3YPHAmB <=> S3YPHABm
   rate = k1_421 * S3YPHAmB - k2_421 * S3YPHABm
   with k1_421 = 10500, k2_421 = 787
422. R422: S3YpPHAmB <=> S3YpPHABm
   rate = k1_422 * S3YpPHAmB - k2_422 * S3YpPHABm
   with k1_422 = 10500, k2_422 = 787
423. R423: iS3YpPHAmB <=> iS3YpPHABm
   rate = k1_423 * iS3YpPHAmB - k2_423 * iS3YpPHABm
   with k1_423 = 10500, k2_423 = 787
424. R424: S0YPeHAmB <=> S0YPeHABm
   rate = k1_424 * S0YPeHAmB - k2_424 * S0YPeHABm
   with k1_424 = 10500, k2_424 = 787
425. R425: S0YpPeHAmB <=> S0YpPeHABm
   rate = k1_425 * S0YpPeHAmB - k2_425 * S0YpPeHABm
   with k1_425 = 10500, k2_425 = 787
426. R426: iS0YpPeHAmB <=> iS0YpPeHABm
   rate = k1_426 * iS0YpPeHAmB - k2_426 * iS0YpPeHABm
   with k1_426 = 10500, k2_426 = 787
427. R427: S1YPeHAmB <=> S1YPeHABm
   rate = k1_427 * S1YPeHAmB - k2_427 * S1YPeHABm
   with k1_427 = 10500, k2_427 = 787
428. R428: S1YpPeHAmB <=> S1YpPeHABm
   rate = k1_428 * S1YpPeHAmB - k2_428 * S1YpPeHABm
   with k1_428 = 10500, k2_428 = 787
429. R429: iS1YpPeHAmB <=> iS1YpPeHABm
   rate = k1_429 * iS1YpPeHAmB - k2_429 * iS1YpPeHABm
   with k1_429 = 10500, k2_429 = 787
430. R430: S2YPeHAmB <=> S2YPeHABm
   rate = k1_430 * S2YPeHAmB - k2_430 * S2YPeHABm
   with k1_430 = 10500, k2_430 = 787
431. R431: S2YpPeHAmB <=> S2YpPeHABm
   rate = k1_431 * S2YpPeHAmB - k2_431 * S2YpPeHABm
   with k1_431 = 10500, k2_431 = 787
432. R432: iS2YpPeHAmB <=> iS2YpPeHABm
   rate = k1_432 * iS2YpPeHAmB - k2_432 * iS2YpPeHABm
   with k1_432 = 10500, k2_432 = 787
433. R433: S3YPeHAmB <=> S3YPeHABm
   rate = k1_433 * S3YPeHAmB - k2_433 * S3YPeHABm
   with k1_433 = 10500, k2_433 = 787
434. R434: S3YpPeHAmB <=> S3YpPeHABm
   rate = k1_434 * S3YpPeHAmB - k2_434 * S3YpPeHABm
   with k1_434 = 10500, k2_434 = 787
435. R435: iS3YpPeHAmB <=> iS3YpPeHABm
   rate = k1_435 * iS3YpPeHAmB - k2_435 * iS3YpPeHABm
   with k1_435 = 10500, k2_435 = 787
436. R436: S0YPpHmAmB <=> S0YPpHmABm
   rate = k1_436 * S0YPpHmAmB - k2_436 * S0YPpHmABm
   with k1_436 = 10500, k2_436 = 787
437. R437: S0YpPpHmAmB <=> S0YpPpHmABm
   rate = k1_437 * S0YpPpHmAmB - k2_437 * S0YpPpHmABm
   with k1_437 = 10500, k2_437 = 787
438. R438: iS0YpPpHmAmB <=> iS0YpPpHmABm
   rate = k1_438 * iS0YpPpHmAmB - k2_438 * iS0YpPpHmABm
   with k1_438 = 10500, k2_438 = 787
439. R439: S1YPpHmAmB <=> S1YPpHmABm
   rate = k1_439 * S1YPpHmAmB - k2_439 * S1YPpHmABm
   with k1_439 = 10500, k2_439 = 787
440. R440: S1YpPpHmAmB <=> S1YpPpHmABm
   rate = k1_440 * S1YpPpHmAmB - k2_440 * S1YpPpHmABm
   with k1_440 = 10500, k2_440 = 787
441. R441: iS1YpPpHmAmB <=> iS1YpPpHmABm
   rate = k1_441 * iS1YpPpHmAmB - k2_441 * iS1YpPpHmABm
   with k1_441 = 10500, k2_441 = 787
442. R442: S2YPpHmAmB <=> S2YPpHmABm
   rate = k1_442 * S2YPpHmAmB - k2_442 * S2YPpHmABm
   with k1_442 = 10500, k2_442 = 787
443. R443: S2YpPpHmAmB <=> S2YpPpHmABm
   rate = k1_443 * S2YpPpHmAmB - k2_443 * S2YpPpHmABm
   with k1_443 = 10500, k2_443 = 787
444. R444: iS2YpPpHmAmB <=> iS2YpPpHmABm
   rate = k1_444 * iS2YpPpHmAmB - k2_444 * iS2YpPpHmABm
   with k1_444 = 10500, k2_444 = 787
445. R445: S3YPpHmAmB <=> S3YPpHmABm
   rate = k1_445 * S3YPpHmAmB - k2_445 * S3YPpHmABm
   with k1_445 = 10500, k2_445 = 787
446. R446: S3YpPpHmAmB <=> S3YpPpHmABm
   rate = k1_446 * S3YpPpHmAmB - k2_446 * S3YpPpHmABm
   with k1_446 = 10500, k2_446 = 787
447. R447: iS3YpPpHmAmB <=> iS3YpPpHmABm
   rate = k1_447 * iS3YpPpHmAmB - k2_447 * iS3YpPpHmABm
   with k1_447 = 10500, k2_447 = 787
448. R448: S0YPHmAmB <=> S0YPHmABm
   rate = k1_448 * S0YPHmAmB - k2_448 * S0YPHmABm
   with k1_448 = 10500, k2_448 = 787
449. R449: S0YpPHmAmB <=> S0YpPHmABm
   rate = k1_449 * S0YpPHmAmB - k2_449 * S0YpPHmABm
   with k1_449 = 10500, k2_449 = 787
450. R450: iS0YpPHmAmB <=> iS0YpPHmABm
   rate = k1_450 * iS0YpPHmAmB - k2_450 * iS0YpPHmABm
   with k1_450 = 10500, k2_450 = 787
451. R451: S1YPHmAmB <=> S1YPHmABm
   rate = k1_451 * S1YPHmAmB - k2_451 * S1YPHmABm
   with k1_451 = 10500, k2_451 = 787
452. R452: S1YpPHmAmB <=> S1YpPHmABm
   rate = k1_452 * S1YpPHmAmB - k2_452 * S1YpPHmABm
   with k1_452 = 10500, k2_452 = 787
453. R453: iS1YpPHmAmB <=> iS1YpPHmABm
   rate = k1_453 * iS1YpPHmAmB - k2_453 * iS1YpPHmABm
   with k1_453 = 10500, k2_453 = 787
454. R454: S2YPHmAmB <=> S2YPHmABm
   rate = k1_454 * S2YPHmAmB - k2_454 * S2YPHmABm
   with k1_454 = 10500, k2_454 = 787
455. R455: S2YpPHmAmB <=> S2YpPHmABm
   rate = k1_455 * S2YpPHmAmB - k2_455 * S2YpPHmABm
   with k1_455 = 10500, k2_455 = 787
456. R456: iS2YpPHmAmB <=> iS2YpPHmABm
   rate = k1_456 * iS2YpPHmAmB - k2_456 * iS2YpPHmABm
   with k1_456 = 10500, k2_456 = 787
457. R457: S3YPHmAmB <=> S3YPHmABm
   rate = k1_457 * S3YPHmAmB - k2_457 * S3YPHmABm
   with k1_457 = 10500, k2_457 = 787
458. R458: S3YpPHmAmB <=> S3YpPHmABm
   rate = k1_458 * S3YpPHmAmB - k2_458 * S3YpPHmABm
   with k1_458 = 10500, k2_458 = 787
459. R459: iS3YpPHmAmB <=> iS3YpPHmABm
   rate = k1_459 * iS3YpPHmAmB - k2_459 * iS3YpPHmABm
   with k1_459 = 10500, k2_459 = 787
460. R460: S0YPeHmAmB <=> S0YPeHmABm
   rate = k1_460 * S0YPeHmAmB - k2_460 * S0YPeHmABm
   with k1_460 = 10500, k2_460 = 787
461. R461: S0YpPeHmAmB <=> S0YpPeHmABm
   rate = k1_461 * S0YpPeHmAmB - k2_461 * S0YpPeHmABm
   with k1_461 = 10500, k2_461 = 787
462. R462: iS0YpPeHmAmB <=> iS0YpPeHmABm
   rate = k1_462 * iS0YpPeHmAmB - k2_462 * iS0YpPeHmABm
   with k1_462 = 10500, k2_462 = 787
463. R463: S1YPeHmAmB <=> S1YPeHmABm
   rate = k1_463 * S1YPeHmAmB - k2_463 * S1YPeHmABm
   with k1_463 = 10500, k2_463 = 787
464. R464: S1YpPeHmAmB <=> S1YpPeHmABm
   rate = k1_464 * S1YpPeHmAmB - k2_464 * S1YpPeHmABm
   with k1_464 = 10500, k2_464 = 787
465. R465: iS1YpPeHmAmB <=> iS1YpPeHmABm
   rate = k1_465 * iS1YpPeHmAmB - k2_465 * iS1YpPeHmABm
   with k1_465 = 10500, k2_465 = 787
466. R466: S2YPeHmAmB <=> S2YPeHmABm
   rate = k1_466 * S2YPeHmAmB - k2_466 * S2YPeHmABm
   with k1_466 = 10500, k2_466 = 787
467. R467: S2YpPeHmAmB <=> S2YpPeHmABm
   rate = k1_467 * S2YpPeHmAmB - k2_467 * S2YpPeHmABm
   with k1_467 = 10500, k2_467 = 787
468. R468: iS2YpPeHmAmB <=> iS2YpPeHmABm
   rate = k1_468 * iS2YpPeHmAmB - k2_468 * iS2YpPeHmABm
   with k1_468 = 10500, k2_468 = 787
469. R469: S3YPeHmAmB <=> S3YPeHmABm
   rate = k1_469 * S3YPeHmAmB - k2_469 * S3YPeHmABm
   with k1_469 = 10500, k2_469 = 787
470. R470: S3YpPeHmAmB <=> S3YpPeHmABm
   rate = k1_470 * S3YpPeHmAmB - k2_470 * S3YpPeHmABm
   with k1_470 = 10500, k2_470 = 787
471. R471: iS3YpPeHmAmB <=> iS3YpPeHmABm
   rate = k1_471 * iS3YpPeHmAmB - k2_471 * iS3YpPeHmABm
   with k1_471 = 10500, k2_471 = 787
472. R472: S0YPpHAmBm <=> S0YPpHABmm
   rate = k1_472 * S0YPpHAmBm - k2_472 * S0YPpHABmm
   with k1_472 = 5250, k2_472 = 157
473. R473: S0YpPpHAmBm <=> S0YpPpHABmm
   rate = k1_473 * S0YpPpHAmBm - k2_473 * S0YpPpHABmm
   with k1_473 = 5250, k2_473 = 157
474. R474: iS0YpPpHAmBm <=> iS0YpPpHABmm
   rate = k1_474 * iS0YpPpHAmBm - k2_474 * iS0YpPpHABmm
   with k1_474 = 5250, k2_474 = 157
475. R475: S1YPpHAmBm <=> S1YPpHABmm
   rate = k1_475 * S1YPpHAmBm - k2_475 * S1YPpHABmm
   with k1_475 = 5250, k2_475 = 157
476. R476: S1YpPpHAmBm <=> S1YpPpHABmm
   rate = k1_476 * S1YpPpHAmBm - k2_476 * S1YpPpHABmm
   with k1_476 = 5250, k2_476 = 157
477. R477: iS1YpPpHAmBm <=> iS1YpPpHABmm
   rate = k1_477 * iS1YpPpHAmBm - k2_477 * iS1YpPpHABmm
   with k1_477 = 5250, k2_477 = 157
478. R478: S2YPpHAmBm <=> S2YPpHABmm
   rate = k1_478 * S2YPpHAmBm - k2_478 * S2YPpHABmm
   with k1_478 = 5250, k2_478 = 157
479. R479: S2YpPpHAmBm <=> S2YpPpHABmm
   rate = k1_479 * S2YpPpHAmBm - k2_479 * S2YpPpHABmm
   with k1_479 = 5250, k2_479 = 157
480. R480: iS2YpPpHAmBm <=> iS2YpPpHABmm
   rate = k1_480 * iS2YpPpHAmBm - k2_480 * iS2YpPpHABmm
   with k1_480 = 5250, k2_480 = 157
481. R481: S3YPpHAmBm <=> S3YPpHABmm
   rate = k1_481 * S3YPpHAmBm - k2_481 * S3YPpHABmm
   with k1_481 = 5250, k2_481 = 157
482. R482: S3YpPpHAmBm <=> S3YpPpHABmm
   rate = k1_482 * S3YpPpHAmBm - k2_482 * S3YpPpHABmm
   with k1_482 = 5250, k2_482 = 157
483. R483: iS3YpPpHAmBm <=> iS3YpPpHABmm
   rate = k1_483 * iS3YpPpHAmBm - k2_483 * iS3YpPpHABmm
   with k1_483 = 5250, k2_483 = 157
484. R484: S0YPHAmBm <=> S0YPHABmm
   rate = k1_484 * S0YPHAmBm - k2_484 * S0YPHABmm
   with k1_484 = 5250, k2_484 = 157
485. R485: S0YpPHAmBm <=> S0YpPHABmm
   rate = k1_485 * S0YpPHAmBm - k2_485 * S0YpPHABmm
   with k1_485 = 5250, k2_485 = 157
486. R486: iS0YpPHAmBm <=> iS0YpPHABmm
   rate = k1_486 * iS0YpPHAmBm - k2_486 * iS0YpPHABmm
   with k1_486 = 5250, k2_486 = 157
487. R487: S1YPHAmBm <=> S1YPHABmm
   rate = k1_487 * S1YPHAmBm - k2_487 * S1YPHABmm
   with k1_487 = 5250, k2_487 = 157
488. R488: S1YpPHAmBm <=> S1YpPHABmm
   rate = k1_488 * S1YpPHAmBm - k2_488 * S1YpPHABmm
   with k1_488 = 5250, k2_488 = 157
489. R489: iS1YpPHAmBm <=> iS1YpPHABmm
   rate = k1_489 * iS1YpPHAmBm - k2_489 * iS1YpPHABmm
   with k1_489 = 5250, k2_489 = 157
490. R490: S2YPHAmBm <=> S2YPHABmm
   rate = k1_490 * S2YPHAmBm - k2_490 * S2YPHABmm
   with k1_490 = 5250, k2_490 = 157
491. R491: S2YpPHAmBm <=> S2YpPHABmm
   rate = k1_491 * S2YpPHAmBm - k2_491 * S2YpPHABmm
   with k1_491 = 5250, k2_491 = 157
492. R492: iS2YpPHAmBm <=> iS2YpPHABmm
   rate = k1_492 * iS2YpPHAmBm - k2_492 * iS2YpPHABmm
   with k1_492 = 5250, k2_492 = 157
493. R493: S3YPHAmBm <=> S3YPHABmm
   rate = k1_493 * S3YPHAmBm - k2_493 * S3YPHABmm
   with k1_493 = 5250, k2_493 = 157
494. R494: S3YpPHAmBm <=> S3YpPHABmm
   rate = k1_494 * S3YpPHAmBm - k2_494 * S3YpPHABmm
   with k1_494 = 5250, k2_494 = 157
495. R495: iS3YpPHAmBm <=> iS3YpPHABmm
   rate = k1_495 * iS3YpPHAmBm - k2_495 * iS3YpPHABmm
   with k1_495 = 5250, k2_495 = 157
496. R496: S0YPeHAmBm <=> S0YPeHABmm
   rate = k1_496 * S0YPeHAmBm - k2_496 * S0YPeHABmm
   with k1_496 = 5250, k2_496 = 157
497. R497: S0YpPeHAmBm <=> S0YpPeHABmm
   rate = k1_497 * S0YpPeHAmBm - k2_497 * S0YpPeHABmm
   with k1_497 = 5250, k2_497 = 157
498. R498: iS0YpPeHAmBm <=> iS0YpPeHABmm
   rate = k1_498 * iS0YpPeHAmBm - k2_498 * iS0YpPeHABmm
   with k1_498 = 5250, k2_498 = 157

This is Jablonsky2008_kinetic_model_of_monomeric_PSII (BioModels MODEL3631586579).

Publication: PMID 18845578

This is a kinetic model of the monomeric photosystem II (PSII).
The model is partially based on the earlier model used for simulation of the flash-induced period-four damped oscillation of oxygen evolution and chlorophyll fluorescence (Jablonsky J and Lazar D (2008) Biophys J, 94: 2725-2736 pubmedID: 18178650 ). For short description of reactions and initial concentrations, see the notes in the model file. For explanation of the value of the rate constants, see: Lazar D (2003) J. theor. Biol. 220:469-503 pubmedID: 12623282 ; Jablonsky J and Lazar D, 2008 Biophys J, 94: 2725-2736 pubmedID: 18178650 and Jablonsky, Susila and Lazar, 2008, DOI: 10.1093/bioinformatics/btn530 pubmedID: 18845578 ).
The oxygen signal in the model is defined as a maximum of the sum of concentrations of the model forms in the iS3Yp-state (handled in MATLAB). This version of model cannot be used for simulation of the chlorophyll fluorescence because for simplicity the reactions behind the loss of excited state are not considered.
The meaning of the particular letters in the model is as follows: P – P680 (special chlorophyll pair), H – pheophytin, A – QA (the first quinone electron acceptor), B – QB (the second quinone electron acceptor), PQ – oxidized plastoquinone molecules in the PQ pool, PQH – reduced and protonated PQ molecules in the PQ pool, Y/Yp – reduced/oxidized state of tyrosine 161-D1, YD/YDox – reduced/oxidized state of tyrosine 160-D2, Sn (n = 0, 1, 2, 3) – the S-states of oxygen evolving complex (OEC), iSn (n = 0, 1, 2, 3) – the intermediate S-states of OEC.
All reactions describing electron transport through PSII entered into the model are assumed to be first order reactions with respect to one reactant and are defined as mass action reactions. This approach enables to consider D1-Y161 (YZ) and oxygen evolving complex (OEC) as the integral parts of the PSII, in contrary of the multi-units PSII model (Jablonsky and Lazar, 2008, Biophys J, 94: 2725-2736 pubmedID: 18178650 ) or model of dimeric PSII (Jablonsky, Susila and Lazar, 2008, DOI: 10.1093/bioinformatics/btn530).
initial conditions:
S1=100%,
YDox=89%
PHABm = 0.25
PHAB = 0.75
list of reactions:
R1-R144 ... excitation
R145- R180... charge separation_open
R181- R216... charge separation_closed
R217-R324 ... charge stabilisation
R325-R360 ... recombination PpHm (P680+pheophytin-)
R361-R396... recombination PpAm (P680+QA-)
R397-R399 ... recombination S2Am (S2-state of OEC and QA-)
R400-R471 ... electron transfer from QA to QB
R472-R543 ... electron transfer from QA to QB-
R544-R687 ... exchange of double reduced QB by free plastoquinone molecule from the PQ pool
R688 ... Ox/red PQ and PQH
R689-R700 ... reduction of Pp by Yz in S0
R701-R712 ... reduction of Pp by Yz in S1
R713-R724 ... reduction of Pp by Yz in S2
R725-R736 ... reduction of Pp by Yz in S3
R737-R784 ... formation of the intermediated S-states iS0,1,2, 3
R785-R832 ... electron donation from OEC to YZox during the S0->S1, S1->S2, S2->S3, S3->S0 transitions (Kok cycle)
R833-R850 ... YD oxidation by S3/S2 state of OEC; YDox reduction by S0 state of OEC (part 3 of 5)